Signaling by NODAL
Organism: Homo sapiens
Source: CellPhoneDB v5

Ligand -> receptor pairs (+ joins subunits):
- NODAL -> ACVR1B+ACVR2A+CFC1 (ligand-receptor)
- NODAL -> ACVR1B+ACVR2A+TDGF1 (ligand-receptor)
- NODAL -> ACVR1B+ACVR2B+CFC1 (ligand-receptor; PMID 22710174)
- NODAL -> ACVR1B+ACVR2B+TDGF1 (ligand-receptor; PMID 22710174)
- NODAL -> ACVR1C+ACVR2B+CFC1 (ligand-receptor; PMID 15150278)
- NODAL -> ACVR1C+ACVR2B+TDGF1 (ligand-receptor; PMID 15150278)

Ligand-side genes: NODAL (Nodal homolog)
Receptor genes: ACVR1B (Activin receptor type-1B); ACVR1C (Activin receptor type-1C); ACVR2A (Activin receptor type-2A); ACVR2B (Activin receptor type-2B); CFC1 (Cryptic protein); TDGF1